# Doxylamine succinate
KEGG compound C19414

[Properties]
* Formula: C17H22N2O. C4H6O4
* Exact mass: 388.1998
* Mol weight: 388.46

[Comment]
* Same as: D02327

[Cross-references]
* CAS: 562-10-7
* PubChem: 124490086
* ChEBI: 82461
